# L10_leader regulon

Organism: Thermotoga naphthophila RKU-10
Source: RegPrecise 3
Regulator type: RNA regulatory element
Size: 2 genes in 1 operons
Method: comparative genomics reconstruction; positions are relative to the first gene's start codon

Regulated operons:
- rplJ-rplL. Element: GAAAACTCAATAAGA... at -134 (score 40.2). Genes: rplJ (Tnap_0238): LSU ribosomal protein L10p (P0); rplL (Tnap_0239): LSU ribosomal protein L7/L12 (P1/P2).

Biological process: Ribosome biogenesis
Regulator family: RF00557
Regulog: L10_leader - Thermotogales
